# Glomus cells
Organism: Homo sapiens
Source: PanglaoDB, cell type

Members (28):
1. ABCC8, ASIC1, ASIC3, CALD1, CBS, COL4A1, COX4I2, CTH, DRD2, EPAS1, GAP43, GFRA1, GFRA2, GJA1, HMOX2, IL1R1, IL6ST, KCNJ11, KCNJ8, KCNK3, KCNK9, MMP9, NDUFA4L2, NOS1, PHOX2B, TH, TNFRSF1A, VIM